riboflavin + FMNH2 + O2 = lumichrome + D-ribose + FMN + H2O
Rhea reaction RHEA:86407

Left side:
- riboflavin [riboflavin(1−)]: CHEBI:57986; formula C17H19N4O6, charge -1; SMILES Cc1cc2nc3c(=O)[n-]c(=O)nc-3n(C[C@H](O)[C@H](O)[C@H](O)CO)c2cc1C
- FMNH2 [FMNH2(2−)]: CHEBI:57618; formula C17H21N4O9P, charge -2; SMILES Cc1cc2c(cc1C)N(C[C@H](O)[C@H](O)[C@H](O)COP(=O)([O-])[O-])c1[nH]c(=O)[nH]c(=O)c1N2
- O2 [dioxygen]: CHEBI:15379; formula O2, charge 0; SMILES O=O
Right side:
- lumichrome: CHEBI:17781; formula C12H10N4O2, charge 0; SMILES Cc1cc2nc3[nH]c(=O)[nH]c(=O)c3nc2cc1C
- D-ribose [D-ribofuranose]: CHEBI:47013; formula C5H10O5, charge 0; SMILES OC[C@H]1OC(O)[C@H](O)[C@@H]1O
- FMN [FMN(3−)]: CHEBI:58210; formula C17H18N4O9P, charge -3; SMILES Cc1cc2nc3c(=O)[n-]c(=O)nc-3n(C[C@H](O)[C@H](O)[C@H](O)COP(=O)([O-])[O-])c2cc1C
- H2O [water]: CHEBI:15377; formula H2O, charge 0; SMILES O
Reaction SMILES (left to right): CC1=C(C)C=C2C(=C1)/N=C1C(=O)[N-]C(=O)\N=C/1N2C[C@H](O)[C@H](O)[C@H](O)CO.CC1=C(C)C=C2C(=C1)NC1=C(NC(=O)NC1=O)N2C[C@H](O)[C@H](O)[C@H](O)COP(=O)([O-])[O-].O=O>>CC1=C(C)C=C2/N=C3/C(=O)NC(=O)N/C3=N/C2=C1.OC[C@H]1OC(O)[C@H](O)[C@@H]1O.CC1=C(C)C=C2C(=C1)/N=C1/C(=O)[N-]C(=O)N=C1N2C[C@H](O)[C@H](O)[C@H](O)COP(=O)([O-])[O-].[H]O[H]
Status: approved, chemically balanced.

Enzymes curated in Swiss-Prot (1 proteins, 1 organisms):
- Devosia riboflavina: JP75_10525, Riboflavin monooxygenase (A0A087M358; physiological direction left-to-right; experimental; PMID:29610214)

Literature: PMID:29610214
